mitochondrial cytochrome c oxidase assembly (Dmel)
Organism: Drosophila melanogaster
Type: Gene Ontology causal activity model
Respirasome assembly modelled as well - may split out later

Activities:
1. obsolete unfolded protein binding, enabled by l(3)87Df [GO_REF:0000024]
   input: mt:CoII [GO_REF:0000024]
   occurs in: mitochondrial inner membrane [GO_REF:0000002]
   part of: mitochondrial respiratory chain complex IV assembly [GO_REF:0000002]
   is constitutively upstream of step 2 (COX18 membrane insertase activity)
2. membrane insertase activity, enabled by COX18 [GO_REF:0000024]
   input: mt:CoII [GO_REF:0000024]
   occurs in: mitochondrial inner membrane [GO_REF:0000024]
   part of: protein insertion into mitochondrial inner membrane from matrix (part of mitochondrial respiratory chain complex IV assembly) [GO_REF:0000024]
   is constitutively upstream of step 17 (Scox copper chaperone activity)
3. activity of l(3)neo43
   occurs in: mitochondrial inner membrane [GO_REF:0000024]
   part of: mitochondrial respiratory chain complex IV assembly [GO_REF:0000024]
   is causally upstream of, positive effect (+) step 4 (CG42376 protein-disulfide reductase activity)
4. protein-disulfide reductase activity, enabled by CG42376 [GO_REF:0000024]
   input: Scox [GO_REF:0000024]
   occurs in: mitochondrial intermembrane space [GO_REF:0000024]
   part of: mitochondrial respiratory chain complex IV assembly [GO_REF:0000024]
   directly positively regulates (+) step 17 (Scox copper chaperone activity) [GO_REF:0000024]
5. activity of CG42375
   occurs in: mitochondrial intermembrane space [GO_REF:0000024]
   part of: mitochondrial respiratory chain complex IV assembly [GO_REF:0000024]
   directly positively regulates (+) step 25 (CG17996 protein folding chaperone)
6. activity of CG13018
   occurs in: mitochondrion [GO_REF:0000024]
   part of: mitochondrial respiratory chain complex IV assembly [GO_REF:0000024]
   is causally upstream of, positive effect (+) step 17 (Scox copper chaperone activity)
7. activity of CG44194
   occurs in: mitochondrial intermembrane space [GO_REF:0000024]
   part of: mitochondrial respiratory chain complex IV assembly [GO_REF:0000024]
   is causally upstream of, positive effect (+) step 17 (Scox copper chaperone activity)
8. activity of CG42496
   occurs in: mitochondrial intermembrane space [GO_REF:0000024]
   part of: mitochondrial respiratory chain complex IV assembly [GO_REF:0000033]
   directly positively regulates (+) step 27 (Cox11 copper chaperone activity) [GO_REF:0000024]
9. heme A synthase activity, enabled by CG3803 [GO_REF:0000024]
   occurs in: mitochondrial inner membrane [GO_REF:0000024]
   part of: heme A biosynthetic process [GO_REF:0000024]
   is constitutively upstream of step 26 (Surf1 activity) [GO_REF:0000024]
10. activity of CG14483
   occurs in: mitochondrial inner membrane [GO_REF:0000033]
   part of: mitochondrial respiratory chain complex IV assembly [GO_REF:0000002, GO_REF:0000033]
   is constitutively upstream of step 11 (CG11562 activity)
11. activity of CG11562
   occurs in: mitochondrion [GO_REF:0000024]
   part of: mitochondrial respiratory chain complex IV assembly [GO_REF:0000024]
   is causally upstream of, positive effect (+) step 26 (Surf1 activity)
12. copper ion transmembrane transporter activity, enabled by protein
   occurs in: mitochondrial outer membrane
   part of: copper ion transmembrane transport
   provides input for step 13 (Cox17 copper chaperone activity)
13. copper chaperone activity, enabled by Cox17 [GO_REF:0000024]
   occurs in: mitochondrial intermembrane space [GO_REF:0000024]
   part of: mitochondrial respiratory chain complex IV assembly [GO_REF:0000024]
   provides input for step 27 (Cox11 copper chaperone activity) [GO_REF:0000024]; step 17 (Scox copper chaperone activity)
14. activity of CG12935
   occurs in: mitochondrial inner membrane [GO_REF:0000024]
   part of: mitochondrial respiratory chain complex IV assembly [GO_REF:0000024]
   is causally upstream of, positive effect (+) step 23 (CG31913 activity)
15. activity of CG4186
   occurs in: mitochondrial intermembrane space [GO_REF:0000024]
   part of: mitochondrial respiratory chain complex IV assembly [GO_REF:0000024]
   is causally upstream of, positive effect (+) step 25 (CG17996 protein folding chaperone)
16. protein-disulfide reductase activity, enabled by Coa7 [GO_REF:0000024]
   occurs in: mitochondrial intermembrane space [GO_REF:0000024]
   part of: mitochondrial respiratory chain complex IV assembly [GO_REF:0000024]
   directly positively regulates (+) step 17 (Scox copper chaperone activity) [GO_REF:0000024]
17. copper chaperone activity, enabled by Scox [GO_REF:0000002]
   input: mt:CoII [GO_REF:0000002]
   occurs in: mitochondrial inner membrane [GO_REF:0000024]
   part of: mitochondrial respiratory chain complex IV assembly [PMID 20388558]
   is constitutively upstream of step 18 (respiratory chain complex IV cytochrome-c oxidase activity) [GO_REF:0000002]
18. cytochrome-c oxidase activity, enabled by respiratory chain complex IV [PMID 35699132]
   occurs in: mitochondrial inner membrane [PMID 35699132]
   part of: mitochondrial electron transport, cytochrome c to oxygen [PMID 35699132]
19. activity of Cep89
   occurs in: mitochondrial intermembrane space [GO_REF:0000024]
   part of: mitochondrial respiratory chain complex IV assembly [PMID 23575228]
20. protein folding chaperone, enabled by Ccdc56 [GO_REF:0000024]
   input: mt:CoI [GO_REF:0000024]
   occurs in: mitochondrial inner membrane [GO_REF:0000024]
   part of: mitochondrial respiratory chain complex IV assembly [GO_REF:0000024]
   directly negatively regulates (-) step 28 (CG13458 translation regulator activity)
   is constitutively upstream of step 23 (CG31913 activity); step 22 (CG34242 activity) [GO_REF:0000024]
21. protein folding chaperone, enabled by CG17776 [GO_REF:0000024]
   input: mt:CoI [GO_REF:0000024]
   occurs in: mitochondrial inner membrane [GO_REF:0000024]
   part of: mitochondrial respiratory chain complex IV assembly [GO_REF:0000024]
   directly negatively regulates (-) step 28 (CG13458 translation regulator activity)
   is constitutively upstream of step 23 (CG31913 activity); step 22 (CG34242 activity) [GO_REF:0000024]
22. activity of CG34242
   input: mt:CoI
   occurs in: mitochondrial inner membrane [GO_REF:0000024]
   part of: mitochondrial respiratory chain complex IV assembly [GO_REF:0000024]
   is constitutively upstream of step 23 (CG31913 activity)
23. activity of CG31913
   occurs in: mitochondrial inner membrane [GO_REF:0000033]
   part of: mitochondrial respiratory chain complex IV assembly [GO_REF:0000033]
   is constitutively upstream of step 24 (OXA1L membrane insertase activity)
24. membrane insertase activity, enabled by OXA1L [GO_REF:0000024]
   input: mt:CoI [GO_REF:0000024]
   occurs in: mitochondrial inner membrane [GO_REF:0000033]
   part of: protein insertion into mitochondrial inner membrane from matrix [GO_REF:0000024]
   is constitutively upstream of step 25 (CG17996 protein folding chaperone)
25. protein folding chaperone, enabled by CG17996 [GO_REF:0000024]
   input: mt:CoI
   occurs in: mitochondrial intermembrane space [GO_REF:0000024]
   part of: mitochondrial respiratory chain complex IV assembly [GO_REF:0000024]
   is constitutively upstream of step 26 (Surf1 activity)
26. activity of Surf1
   input: mt:CoI
   occurs in: mitochondrial inner membrane [PMID 10622737]
   part of: mitochondrial respiratory chain complex IV assembly [PMID 25164807]
   is constitutively upstream of step 27 (Cox11 copper chaperone activity)
27. copper chaperone activity, enabled by Cox11 [PMID 28684721]
   input: mt:CoI [PMID 28684721]
   occurs in: mitochondrial inner membrane [GO_REF:0000024]
   part of: mitochondrial respiratory chain complex IV assembly [GO_REF:0000024]
28. translation regulator activity, enabled by CG13458 [GO_REF:0000024]
   input: mt:CoI [GO_REF:0000024]
   occurs in: mitochondrial matrix [GO_REF:0000111]
   part of: positive regulation of mitochondrial translation [GO_REF:0000024]
   is constitutively upstream of step 29 (CG4957 mitochondrial ribosome binding) [GO_REF:0000024]
29. mitochondrial ribosome binding, enabled by CG4957 [GO_REF:0000024]
   occurs in: mitochondrial matrix [GO_REF:0000111]
   part of: positive regulation of mitochondrial translation [GO_REF:0000024]
   is constitutively upstream of step 20 (Ccdc56 protein folding chaperone); step 21 (CG17776 protein folding chaperone)

Gene products: CG11562, CG12935, CG13018, CG13458, CG14483, CG17776, CG17996, CG31913, CG34242, CG3803, CG4186, CG42375, CG42376, CG42496, CG44194, CG4957, COX18, Ccdc56, Cep89, Coa7, Cox11, Cox17, OXA1L, Scox, Surf1, l(3)87Df, l(3)neo43, mt:CoI, mt:CoII